Biphenyl degradation in Geobacillus genomosp. 3

Class: Xenobiotic degradation

Sub-pathway: 2-hydroxy-2,4-pentadienoate and benzoate from biphenyl
Step 3 of 4: Manganese-dependent 2,3-dihydroxybiphenyl 1,2-dioxygenase, gene bphC, UniProt Q8GR45, EC 1.13.11.39
  biphenyl-2,3-diol + O2 = 2-hydroxy-6-oxo-6-phenylhexa-2,4-dienoate + H(+) [RHEA:14413]
  Cofactors: Mn(2+)
